Reaction: (2R,3S)-2,4',5,7-tetrahydroxyisoflavanone (MNXM2322) + [Oxidized NADPH---hemoprotein reductase] (MNXM729103) + H2O (WATER) = [Reduced NADPH---hemoprotein reductase] (MNXM728239) + O2 (MNXM735438) + (2S)-naringenin (MNXM738152)
Not balanced or not checked.
Compounds:
- (2R,3S)-2,4',5,7-tetrahydroxyisoflavanone (MNXM2322; metacycM:CPD-3161), C15H12O6, charge 0, SMILES O=C1C2=C(O)C=C(O)C=C2O[C@@H](O)[C@@H]1C1=CC=C(O)C=C1
- [Oxidized NADPH---hemoprotein reductase] (MNXM729103; keggC:C03161)
- H2O (WATER; mnx:WATER), H2O, charge 0, SMILES [H]O[H]
- [Reduced NADPH---hemoprotein reductase] (MNXM728239; keggC:C03024)
- O2 (MNXM735438; chebi:15379), O2, charge 0, SMILES O=O
- (2S)-naringenin (MNXM738152; chebi:17846), C15H12O5, charge 0, SMILES O=C1C[C@@H](C2=CC=C(O)C=C2)OC2=CC(O)=CC(O)=C12

The same reaction in each source database:
- KEGG: Naringenin + Oxygen + [Reduced NADPH---hemoprotein reductase] <=> 2-Hydroxy-2,3-dihydrogenistein + H2O + [Oxidized NADPH---hemoprotein reductase]

Names: naringenin,[reduced NADPH---hemoprotein reductase]:oxygen oxidoreductase (hydroxylating, aryl migration); 2-hydroxyisoflavanone synthase
EC numbers: 1.14.14.87 (2-hydroxyisoflavanone synthase)
Source identifiers: KEGG R07778
MetaNetX MNXR150078
